Fbxo21 (F-box protein 21)
Rattus norvegicus, UbiBrowser, known E3 ligase substrates

E3 family: Other

Substrates (2):
- Abcb1: FBXO21 is a subunit of ubiquitin E3 ligases that degrades P-glycoprotein and EID1 by ubiquitination and activates the JNK and p38 pathways; however, its role in OA remains unknown; PMID 33450132
- Eid1 (EP300 interacting inhibitor of differentiation 1): FBXO21 is a subunit of ubiquitin E3 ligases that degrades P-glycoprotein and EID1 by ubiquitination and activates the JNK and p38 pathways; however, its role in OA remains unknown; PMID 33450132
